Category: Convulsions
Organism: Homo sapiens
Source: DisGeNet, disease

Members (99):
- ABAT, ABCC2, ACAT1, ACHE, ADORA2A, ADRA1B, AGT, ALAD, ALPL, APEX1, APOE, ATP7A, BCHE, BDNF, CAT, CCK, CDKL5, CHAT, CHRM1, CHRNA3, CHRNA4, CHRNA5, CHRNA7, CHRNB4, CLU, CNNM2, CNR1, CRH, CYP11A1, DRD1, DRD2, DRD3, FAAH, FGF2, FOS, FOXG1, GABRA5, GAD2, GAMT, GHRL, GNB3, GRIK1, HCN1, HTR1A, HTR1B, IDH2, IFNB1, IL1B, IL6, IMPA1
- INS, KCNA2, KCNJ11, KCNQ2, LEP, LETM1, MECP2, MIB1, MPDZ, MT3, NGF, NGFR, NOS1, NOS2, NPY, NRP2, OPRK1, OPRM1, OXT, PAM, PDYN, PIGM, PLPPR1, PNKP, POLG, POMC, PRKCD, PTGS2, PVALB, RBFOX1, REST, SIGMAR1, SLC12A5, SLC17A7, SLC1A1, SLC2A1, SLC30A1, SLC6A1, SLC6A2, SLC8A1, SLC8A3, SOD2, SST, SSTR2, SYN2, TCF4, TRH, TSC1, TSC2